Category: Calcium-sensitive chloride channel
Organism: Homo sapiens
Source: UniProt family, subfamily

Members (4):
- BEST1, BEST2, BEST3, BEST4